CTP biosynthesis via de novo pathway in Clostridium beijerinckii (strain ATCC 51743 / NCIMB 8052) (Clostridium acetobutylicum)

Class: Pyrimidine metabolism

Sub-pathway: CTP from UDP
Step 2 of 2: CTP synthase, gene pyrG (Cbei_0398), UniProt A6LQF6, EC 6.3.4.2
  UTP + L-glutamine + ATP + H2O = CTP + L-glutamate + ADP + phosphate + 2 H(+) [RHEA:26426]
  L-glutamine + H2O = L-glutamate + NH4(+) [RHEA:15889]
  UTP + NH4(+) + ATP = CTP + ADP + phosphate + 2 H(+) [RHEA:16597]
  Regulation: Allosterically activated by GTP, when glutamine is the substrate; GTP has no effect on the reaction when ammonia is the substrate. The allosteric effector GTP functions by stabilizing the protein conformation that binds the tetrahedral intermediate(s) formed during glutamine hydrolysis. Inhibited by the product CTP, via allosteric rather than competitive inhibition.
  Function: Catalyzes the ATP-dependent amination of UTP to CTP with either L-glutamine or ammonia as the source of nitrogen. Regulates intracellular CTP levels through interactions with the four ribonucleotide triphosphates.
  Evidence for the pathway: by sequence model
